TSPAN7: pathway-derived functional interactions
Reactome functional interaction network. Organism: Homo sapiens.

TSPAN7 inhibits (-) [inhibition] GRIA1, GRIA2, GRIA3, GRIA4, GRIP1, GRIP2, NSF.
TSPAN7 is functionally linked, without direction, to [same complex, same reaction, shared input] PICK1.